vitamin-K-epoxide reductase (warfarin-insensitive)
EC 1.17.4.5
Class: Oxidoreductases > Acting on CH or CH2 groups > With a disulfide as acceptor
Systematic name: 3-hydroxy-2-methyl-3-phytyl-2,3-dihydronaphthoquinone:oxidized-dithiothreitol oxidoreductase

## Reaction
- 3-hydroxy-2-methyl-3-phytyl-2,3-dihydro-1,4-naphthoquinone + oxidized dithiothreitol = 2,3-epoxy-2-methyl-3-phytyl-2,3-dihydro-1,4-naphthoquinone + 1,4-dithiothreitol

## Reactions in KEGG
- 2-Hydroxy-vitamin K + Oxidized dithiothreitol <=> Vitamin K1 epoxide + Dithiothreitol (R05830)
- 3-Hydroxy-vitamin K + Oxidized dithiothreitol <=> Vitamin K1 epoxide + Dithiothreitol (R03512)

## Substrates
- 3-hydroxy-2-methyl-3-phytyl-2,3-dihydro-1,4-naphthoquinone; oxidized dithiothreitol

## Products
- 2,3-epoxy-2-methyl-3-phytyl-2,3-dihydro-1,4-naphthoquinone; 1,4-dithiothreitol

## Comment
- Vitamin K 2,3-epoxide is reduced to 3-hydroxy- (and 2-hydroxy-) vitamin K by 1,4-dithiothreitol, which is oxidized to a disulfide. Not inhibited by warfarin [cf. EC 1.17.4.4, vitamin-K-epoxide reductase (warfarin-sensitive)].

## History
- EC 1.17.4.5 created 1989 as EC 1.1.4.2, transferred 2014 to EC 1.17.4.5

## References
- Mukharji I and Silverman RB. Purification of a vitamin K epoxide reductase that catalyzes conversion of vitamin K 2,3-epoxide to 3-hydroxy-2-methyl-3-phytyl-2,3-dihydronaphthoquinone. Proc Natl Acad Sci U S A 82:2713-7 (1985) PMID:3857611
